A Model for Circadian Rhythms in Drosophila Incorporating the Formation of a Complex between the PER and TIM Proteins (CellML model, repository biosimulations/biosimulations-physiome)

Publication: PMID 9486845

This is an import for the model "leloup_1998a_1.1model.cellml". It is used to define a reoccuring structure within the model and may be used for multiple equations in the model. This file is known to run only in OpenCell in conjunction with the base file.

Component interface
  values: Y_2 = Y_2init nanomolar
  d(Y_2)/dtime = V_3 * Y_1 / (K_3 + Y_1) - V_4 * Y_2 / (K_4 + Y_2) - k_3 * Y_2 * Z_2 + k_4 * C - v_d * Y_2 / (K_d + Y_2) - k_d * Y_2